dhrs9, dehydrogenase/reductase (SDR family) member 9 (Danio rerio)

Lipid-related gene in the LIPID MAPS Proteome Database (LMP011539). Gene ID 322529. UniProt Q6PBR3.

Synonyms: RDHA; rdh1l; zgc:73286; wu:fb64b07
Similarity: Belongs to the short-chain dehydrogenases/reductases (SDR) family.
GO function: retinol dehydrogenase activity (IDA)
GO process: digestive tract morphogenesis (IMP); exocrine pancreas development (IMP); heart contraction (IMP); heart looping (IMP); neural crest cell development (IMP); oxidation-reduction process (IDA); pectoral fin morphogenesis (IMP); retinal metabolic process (IDA); retinol metabolic process (IDA); skeletal system development (IMP)
Domains: Glucose/ribitol dehydrogenase; NAD(P)-binding domain; Short-chain dehydrogenase/reductase SDR; Short-chain dehydrogenase/reductase, conserved site